2-ethoxyethanol
Rattus norvegicus, Comparative Toxicogenomics Database, MeSH C021296

2-ethoxyethanol results in increased expression of mRNA:
- Akt2, Akt3, App, Arf3, Atf2, Bag6, Bcl2l1, Cav1, Cebpg, Cel, Chp1, Cltc, Csnk1a1, Csnk1d, Csnk1g3, Cttn, Dhcr7, Eloa, Eno2, Epn2, Gata4, Gata6, Gdi2, Hk1, Hk2, Igf2, Jak2, Lyn, Mapk1, Mapk10, Mxi1, Nab1, Nfia, Nr2f2, Pak2, Pfkfb2, Pla2g4a, Plcb3, Pou2f3, Prkar2a, Rab5a, Rnf4, Ros1, Sec14l2, Sik1, Snrk, Snx16, Soat1, Stk17b, Stx2, Stxbp1, Tle4, Tmed2, Wt1, Yy1, Zfp111 (PMID 19643169)

2-ethoxyethanol results in decreased expression of mRNA:
- Dync1li1, Map3k12, Sycp1, Sycp2, Sycp3 (PMID 19643169)

2-ethoxyethanol results in decreased activity of protein:
- Cat (PMID 20172899)
